Ortholog: microRNA 10
KEGG ortholog K16864
Symbol: MIR10

Pathways
* Proteoglycans in cancer (map05205)
* MicroRNAs in cancer (map05206)
* Fluid shear stress and atherosclerosis (map05418)

Functional classification
* KEGG Orthology (KO) > Brite Hierarchies > RNA family > Non-coding RNAs
* Non-coding RNAs > Other eukaryotic RNA > Micro RNA

Genes in model organisms
* Homo sapiens (human): MIR10A, MIR10B
* Mus musculus (house mouse): Mir10b, Mir10a
* Drosophila melanogaster (fruit fly): mir-10
* Rattus norvegicus (rat): Mir10a, Mir10b
* Danio rerio (zebrafish): dre-mir-10b-2, mir10c, mir10d, mir10a, mir10b-1

References
* Lund AH. miR-10 in development and cancer. Cell Death Differ 17:209-14 (2010) doi:10.1038/cdd.2009.58
* Faur CI et al. Salivary Exosomal MicroRNA-486-5p and MicroRNA-10b-5p in Oral and Oropharyngeal Squamous Cell Carcinoma. Medicina (Kaunas) 58:medicina58101478 (2022) doi:10.3390/medicina58101478
